MNXR167449: reaction in the MetaNetX namespace

Reaction: thiosulfate (MNXM1094289) + ubiquinol-10 (MNXM1108515) = ubiquinone-10 (MNXM1364539) + hydrogen sulfide (MNXM1366460) + 2 H(+) (MNXM1) + sulfite (MNXM726339)
Mass and charge balanced.
Compounds:
- thiosulfate (MNXM1094289; chebi:33542), HO3S2, charge -1, SMILES [H]SS(=O)(=O)[O-]
- ubiquinol-10 (MNXM1108515; chebi:64183), C59H92O4, charge 0, SMILES COC1=C(O)C(C)=C(C/C=C(\C)CC/C=C(\C)CC/C=C(\C)CC/C=C(\C)CC/C=C(\C)CC/C=C(\C)CC/C=C(\C)CC/C=C(\C)CC/C=C(\C)CCC=C(C)C)C(O)=C1OC
- ubiquinone-10 (MNXM1364539; chebi:46245), C59H90O4, charge 0, SMILES COC1=C(OC)C(=O)C(C/C=C(\C)CC/C=C(\C)CC/C=C(\C)CC/C=C(\C)CC/C=C(\C)CC/C=C(\C)CC/C=C(\C)CC/C=C(\C)CC/C=C(\C)CCC=C(C)C)=C(C)C1=O
- hydrogen sulfide (MNXM1366460; chebi:29919), HS, charge -1, SMILES [H][S-]
- H(+) (MNXM1; mnx:PROTON), H, charge 1, SMILES [H+]
- sulfite (MNXM726339; chebi:17359), O3S, charge -2, SMILES O=S([O-])[O-]

The same reaction in each source database:
- Rhea 38359: ubiquinone-10 + hydrogen sulfide + sulfite + 2 H(+) = ubiquinol-10 + thiosulfate
